# [methyl-Co(III) methoxylated-aromatic-compound-specific corrinoid protein]---tetrahydrofolate methyltransferase
KEGG ortholog K25915
Symbol: mtvA
EC: 2.1.1.385

Reactions catalysed
- 5-Methyltetrahydrofolate + Co(I) corrinoid protein + H+ <=> Methyl-Co(III) corrinoid protein + Tetrahydrofolate (R02289)

Pathways
- One carbon pool by folate (map00670)
- Carbon fixation pathways in prokaryotes (map00720)
- Metabolic pathways (map01100)

Functional classification
- Enzymes > 2. Transferases > 2.1  Transferring one-carbon groups > 2.1.1  Methyltransferases > 2.1.1.385  [methyl-Co(III) methoxylated-aromatic-compound-specific corrinoid protein]---tetrahydrofolate methyltransferase

Cross-references
- COG: COG1410

References
- Pierce E et al. The complete genome sequence of Moorella thermoacetica (f. Clostridium thermoaceticum). Environ Microbiol 10:2550-73 (2008) doi:10.1111/j.1462-2920.2008.01679.x
